# BTLA signalling
Organism: Homo sapiens
Source: CellChatDB v2

Ligand -> receptor pairs (+ joins subunits):
BTLA -> TNFRSF14 (secreted signaling; PMID 21941365)

Ligand-side genes: BTLA (B- and T-lymphocyte attenuator)
Receptor genes: TNFRSF14 (Tumor necrosis factor receptor superfamily member 14)